glucose-1-phosphate
Oryctolagus cuniculus, Comparative Toxicogenomics Database, MeSH C031590

Interactions in context:
- glucose-1-phosphate inhibits the reaction [[PYGM protein results in increased reduction of arsenic acid] which results in increased chemical synthesis of arsenite] (PMID 17693425)
